Ortholog: MFS transporter, DHA2 family, multidrug resistance protein
KEGG ortholog K08169
Symbol: yebQ

Functional classification:
KEGG Orthology (KO) > Brite Hierarchies > Protein families: signaling and cellular processes > Transporters
Transporters > Major facilitator superfamily (MFS) > Drug transporters > Drug:H+ antiporter-2 (14 spanner) (DHA2) family

Genes in model organisms:
Escherichia coli K-12 MG1655: yebQ

Cross-references:
COG: COG0477
TC: 2.A.1.3.17
